jasmonic acid biosynthesis

Organism: Arabidopsis thaliana
Source: AraCyc 15.0

Identifier: PWY-735
Synonyms: jasmonate biosynthesis
Pathway class: Fatty Acid Derivative Biosynthesis; Jasmonate Biosynthesis
Linked pathways: (-)-jasmonate -> jasmonoyl-amino acid conjugates biosynthesis I -> hydroxyjasmonate sulfate biosynthesis
Evidence: experimental
References: PMID 11287667, 11607536, 10066616, 11607107, 1594598, 17085685, 17513307

Summary:
Jasmonic acid (JA), its cyclic precursors and derivatives are collectively referred to as jasmonates (JAs). Jasmonates are important intracellular regulators mediating diverse developmental processes, such as seed germination, flower and fruit development, leaf abscission, and senescence [PMID 11607536]. In addition, jasmonates induce plant defense responses against a group of pathogens [PMID 10066616] and mechanical or herbivorous insect-driven wounding [PMID 1594598]. 

JA biosynthesis starts with the conversion of linolenate to 12-oxo-phytodienoate (OPDA) in the chloroplast, by sequential actions of lipoxygenase (LOX), allene oxide synthase (AOS) and allene oxide cyclase (AOC). OPDA once formed in the chloroplast needs to be transported into the peroxisome where it is reduced by OPDA reductase to give rise to 3-oxo-2(cis-2'-pentenyl)-cyclopentane-1-octanoate (OPC8). OPC8, in its CoA form, is converted to JA by shortening six carbons from the octanoate side chain via three cycles of beta oxidation. The final steps of JA synthesis is catalyzed by three core enzymes of the beta-oxidation cycle, acyl-CoA oxidase (ACX), multifunctional protein containing 2-trans-enoyl-CoA hydratase and 3-hydroxyacyl-CoA dehydrogenase activities, and 3-ketoacyl-CoA thiolase (KAT).

JA biosynthesis is regulated at the transcriptional level. Strong correlation of gene expression of the Arabidopsis OPR3 (At2g06050) with 13-LOX (At1g72520, At1g17420), AOC (At3g25780), AOS (At5g42650) and OPCL1 (At1g20510) was reported in [PMID 16963437].

Reaction steps:
1. α-linolenate + oxygen => 13(S)-HPOTE (EC 1.13.11.12; RXN-1321)
   enzyme: linolenate 13S-lipoxygenase, encoded by LOX2 (AT3G45140.1); located in chloroplast; evidence: experimental, PMID 7567995, 18949503
   enzyme: linolenate 13S-lipoxygenase, encoded by LOX4 (AT1G72520.1), LOX3 (AT1G17420.1); evidence: experimental, PMID 18949503
   enzyme: linolenate 13S-lipoxygenase, encoded by LOX6 (AT1G67560.1); located in chloroplast; evidence: experimental, PMID 18949503
2. 13(S)-HPOTE => H2O + (9Z,13S,15Z)-12,13-epoxyoctadeca-9,11,15-trienoate (EC 4.2.1.92; RXN1F-19)
   enzyme: allene oxide synthase, encoded by CYP74A1 (AT5G42650.1); located in chloroplast; evidence: experimental, PMID 8756596. Note: The Arabidopsis allene oxide synthase utilizes both 13(S)-hydroperoxylinolenate and 13(S)-hydroperoxylinoleate as substrates. Its enzyme activity is comparable with these two substrates[PMID 8756596].
3. (9Z,13S,15Z)-12,13-epoxyoctadeca-9,11,15-trienoate => 12-oxo-cis-10,15-phytodienoate (EC 5.3.99.6; ALLENE-OXIDE-CYCLASE-RXN)
   enzyme: allene-oxide cyclase, encoded by AT1G13280.1, AT3G25780.1, AT3G25760.1; evidence: computational, PMID 10764787, 11891244
   enzyme: allene oxide cyclase, encoded by AT3G25770.1; inhibited by vernolate (competitive), vernoleate (competitive); evidence: experimental, PMID 17085685. Note: Epoxide derived from linoleate is not accepted as a substrate.
4. H+ + NADPH + 12-oxo-cis-10,15-phytodienoate => NADP+ + 3-oxo-2-(cis-2'-pentenyl)-cyclopentane-1-octanoate (EC 1.3.1.42; 12-OXOPHYTODIENOATE-REDUCTASE-RXN)
   enzyme: 12-oxophytodienoate reductase, encoded by AT1G17990.1, AT1G09400.1, AT1G76690.1, AT2G06050.1, AT1G18020.1; evidence: computational
   enzyme: 12-oxophytodienoate reductase, encoded by OPR3 (AT2G06050.2); evidence: experimental, PMID 10872231, 10899973, 10973494, 11094980
   enzyme: 12-oxophytodienoate reductase, encoded by AT1G76680.2; evidence: experimental, PMID 9346960
5. 3-oxo-2-(cis-2'-pentenyl)-cyclopentane-1-octanoate + coenzyme A + ATP => 3-oxo-2-(cis-2'-pentenyl)-cyclopentane-1-octanoyl-CoA + AMP + diphosphate (EC 6.2.1; RXN-10695)
   enzyme: 3-oxo-2-(2'-[Z]-pentenyl)cyclopentane-1-octanoate CoA ligase, encoded by AT5G38120.1, AT4G05160.1, AT1G20490.1, AT1G20500.1, AT5G63380.1, AT1G20480.1, AT4G19010.1; evidence: computational
   enzyme: 3-oxo-2-(2'-[Z]-pentenyl)cyclopentane-1-octanoate CoA ligase, encoded by OPCL1 (AT1G20510.1); Km 3-oxo-2-(cis-2'-pentenyl)-cyclopentane-1-octanoate 45 µM; evidence: experimental, PMID 16963437. Note: OPCL1 (At1g20510) is a 4-coumarate-CoA ligase-like member of the acyl-activating enzyme gene family in Arabidopsis. Recombinant OPCL1 was shown to accept substrates OPC-8, OPDA and medium to long chain fatty acids. It does not have activity towards hydroxycinnamates involved in phenylpropanoid metabolism. OPCL1 mutant had significantly reduced JA accumulation in response to wounding. Conversely, the level of its substrate, OPC-8, was significantly increased. It indicates that OPCL1 plays a physiological role in wound-induced JA synthesis [PMID 16963437].
6. 3-oxo-2-(cis-2'-pentenyl)-cyclopentane-1-octanoyl-CoA + oxygen => 3-oxo-2-(cis-2'-pentenyl)-cyclopentane-1-octa-2-enoyl-CoA + hydrogen peroxide (EC 1.3.3.6; RXN-10696)
   enzyme: OPC8 acyl-CoA oxidase, encoded by ACX1 (AT4G16760.1); located in peroxisome; evidence: experimental, PMID 17172287. Note: The Arabidopsis genome contains an ACX gene family of at least five numbers. Genetic evidence indicated a role of ACX1 and ACX5 in JA synthesis.
   enzyme: OPC8 acyl-CoA oxidase, encoded by ACX5 (AT2G35690.1); evidence: experimental, PMID 1693398
7. 3-oxo-2-(cis-2'-pentenyl)-cyclopentane-1-octa-2-enoyl-CoA + H2O => OPC8-3-hydroxyacyl-CoA (EC 4.2.1.17; RXN-10697)
   enzyme: OPC8-trans-2-enoyl-CoA hydratase, encoded by AIM1 (AT4G29010.1); evidence: experimental, PMID 17544464. Note: The Arabidopsis AIM1 (AT4G29010) encodes one of the multifunctional proteins (MFPs). MFPs containing 2-trans-enoyl-CoA hydratase and 3-hydroxyacyl-CoA dehydrogenase activities are involved in fatty acid beta oxidation [PMID 16507084]. AIM1 mutants only accumulated residual level JA which suggests a critical role of AIM1 in JA synthesis.
8. NAD+ + OPC8-3-hydroxyacyl-CoA => NADH + H+ + OPC8-3-ketoacyl-CoA (EC 1.1.1.35; RXN-10698)
   enzyme: OPC8-3-hydroxyacyl-CoA dehydrogenase, encoded by AIM1 (AT4G29010.1); evidence: experimental, PMID 17544464. Note: The Arabidopsis AIM1 (AT4G29010) encodes one of the multifunctional proteins (MFPs). MFPs containing 2-trans-enoyl-CoA hydratase and 3-hydroxyacyl-CoA dehydrogenase activities are involved in fatty acid beta oxidation [PMID 16507084]. AIM1 mutants only accumulated residual level JA which suggests a critical role of AIM1 in JA synthesis.
9. OPC8-3-ketoacyl-CoA + coenzyme A => OPC6-CoA + acetyl-CoA (EC 2.3.1.16; RXN-10699)
   enzyme: OPC8-3-ketoacyl-CoA thiolase, encoded by KAT2 (AT2G33150.1); located in mitochondrion, peroxisome; evidence: experimental, PMID 15141068. Note: KAT2 gene expression was shown induced by wounding and dehydration. JA content was significantly reduced in KAT2 antisense transgenic plants. These suggest that KAT2 plays a major role in JA synthesis.
10. OPC6-CoA + oxygen => OPC6-trans-2-enoyl-CoA + hydrogen peroxide (EC 1.3.3.6; RXN-10706)
   enzyme: OPC6 acyl-CoA oxidase, encoded by ACX5 (AT2G35690.1); evidence: experimental, PMID 1693398
   enzyme: OPC6 acyl-CoA oxidase, encoded by ACX1 (AT4G16760.1); located in peroxisome; evidence: experimental, PMID 17172287. Note: The Arabidopsis genome contains an ACX gene family of at least five numbers. Genetic evidence indicated a role of ACX1 and ACX5 in JA synthesis.
11. OPC6-trans-2-enoyl-CoA + H2O => OPC6-3-hydroxyacyl-CoA (EC 4.2.1.17; RXN-10704)
   enzyme: OPC6-trans-2-enoyl-CoA hydratase, encoded by AIM1 (AT4G29010.1); evidence: experimental, PMID 17544464. Note: The Arabidopsis AIM1 (AT4G29010) encodes one of the multifunctional proteins (MFPs). MFPs containing 2-trans-enoyl-CoA hydratase and 3-hydroxyacyl-CoA dehydrogenase activities are involved in fatty acid beta oxidation [PMID 16507084]. AIM1 mutants only accumulated residual level JA which suggests a critical role of AIM1 in JA synthesis.
12. NAD+ + OPC6-3-hydroxyacyl-CoA => NADH + H+ + OPC6-3-ketoacyl-CoA (EC 1.1.1.35; RXN-10702)
   enzyme: OPC6-3-hydroxyacyl-CoA dehydrogenase, encoded by AIM1 (AT4G29010.1); evidence: experimental, PMID 17544464. Note: The Arabidopsis AIM1 (AT4G29010) encodes one of the multifunctional proteins (MFPs). MFPs containing 2-trans-enoyl-CoA hydratase and 3-hydroxyacyl-CoA dehydrogenase activities are involved in fatty acid beta oxidation [PMID 16507084]. AIM1 mutants only accumulated residual level JA which suggests a critical role of AIM1 in JA synthesis.
13. OPC6-3-ketoacyl-CoA + coenzyme A => OPC4-CoA + acetyl-CoA (EC 2.3.1.16; RXN-10700)
   enzyme: OPC6-3-ketoacyl-CoA thiolase, encoded by KAT2 (AT2G33150.1); located in mitochondrion, peroxisome; evidence: experimental, PMID 15141068. Note: KAT2 gene expression was shown induced by wounding and dehydration. JA content was significantly reduced in KAT2 antisense transgenic plants. These suggest that KAT2 plays a major role in JA synthesis.
14. OPC4-CoA + oxygen => OPC4-trans-2-enoyl-CoA + hydrogen peroxide (EC 1.3.3.6; RXN-10707)
   enzyme: acyl-CoA oxidase, encoded by ACX1 (AT4G16760.1); located in peroxisome; evidence: computational
   enzyme: acyl-CoA oxidase, encoded by ACX5 (AT2G35690.1); evidence: computational
15. OPC4-trans-2-enoyl-CoA + H2O => OPC4-3-hydroxyacyl-CoA (EC 4.2.1.17; RXN-10705)
   enzyme: OPC4-trans-2-enoyl-CoA hydratase, encoded by AIM1 (AT4G29010.1); evidence: experimental, PMID 17544464. Note: The Arabidopsis AIM1 (AT4G29010) encodes one of the multifunctional proteins (MFPs). MFPs containing 2-trans-enoyl-CoA hydratase and 3-hydroxyacyl-CoA dehydrogenase activities are involved in fatty acid beta oxidation [PMID 16507084]. AIM1 mutants only accumulated residual level JA which suggests a critical role of AIM1 in JA synthesis.
16. NAD+ + OPC4-3-hydroxyacyl-CoA => NADH + H+ + OPC4-3-ketoacyl-CoA (EC 1.1.1.35; RXN-10703)
   enzyme: OPC4-3-hydroxyacyl-CoA dehydrogenase, encoded by AIM1 (AT4G29010.1); evidence: experimental, PMID 17544464. Note: The Arabidopsis AIM1 (AT4G29010) encodes one of the multifunctional proteins (MFPs). MFPs containing 2-trans-enoyl-CoA hydratase and 3-hydroxyacyl-CoA dehydrogenase activities are involved in fatty acid beta oxidation [PMID 16507084]. AIM1 mutants only accumulated residual level JA which suggests a critical role of AIM1 in JA synthesis.
17. OPC4-3-ketoacyl-CoA + coenzyme A => jasmonoyl-CoA + acetyl-CoA (EC 2.3.1.16; RXN-10701)
   enzyme: OPC4-3-ketoacyl-CoA thiolase, encoded by KAT2 (AT2G33150.1); located in mitochondrion, peroxisome; evidence: experimental, PMID 15141068. Note: KAT2 gene expression was shown induced by wounding and dehydration. JA content was significantly reduced in KAT2 antisense transgenic plants. These suggest that KAT2 plays a major role in JA synthesis.
18. jasmonoyl-CoA + H2O => H+ + (+)-7-iso-jasmonate + coenzyme A (EC 3.1.2.20; RXN-10708)
   no enzyme is linked to this step in the database
19. (+)-7-iso-jasmonate => (-)-jasmonate (RXN-745)
   no enzyme is linked to this step in the database

Genes (27): LOX2, LOX4, LOX3, LOX6, AOS, AOC4, AOC3, AOC2, AOC1, AT1G17990, AT1G09400, OPR2, OPR3, AT1G18020, OPR1, 4CL8, OPCL1, AT4G05160, AT1G20490, AT1G20500, AT5G63380, AT1G20480, AT4G19010, ACX1, ACX5, AIM1, PKT3
